A KEGG ortholog group

## Functional classification
KEGG Orthology (KO) > Brite Hierarchies > Protein families: genetic information processing > DNA repair and recombination proteins
DNA repair and recombination proteins > Prokaryotic type > SSBR (single strand breaks repair) > MMR (mismatch excision repair) > Other MMR factors

This ortholog is DNA mismatch endonuclease, patch repair protein.
KEGG ortholog K07458
Symbol: vsr
EC: 3.1.-.-

## Genes in model organisms
Escherichia coli K-12 MG1655: vsr

## Cross-references
COG: COG3727

## References
Sohail A et al. A gene required for very short patch repair in Escherichia coli is adjacent to the DNA cytosine methylase gene. J Bacteriol 172:4214-21 (1990) PMID:2198248
Heinze RJ et al. Physical and functional interactions between Escherichia coli MutL and the Vsr repair endonuclease. Nucleic Acids Res 37:4453-63 (2009) doi:10.1093/nar/gkp380
